IL24 (interleukin 24)
Homo sapiens, PhosphoSitePlus regulatory sites

Protein type: Motility/polarity/chemotaxis; Secreted; Secreted, signal peptide
UniProt: Q13007

Modified sites with a known effect (5):
- S88 phosphorylation: QAQDNITsARLLQQE | function: activity, induced; intracellular localization | process: cell cycle regulation; carcinogenesis, inhibited; cell growth, inhibited; cell motility, inhibited; signaling pathway regulation | note: IL24 maturation and secretion;  activates Caspase-9, PARP, and JNK;  inhibits the AKT signaling pathway | PMID 26009991
- S101 phosphorylation: QEVLQNVsDAESCYL | function: activity, induced; intracellular localization | process: cell cycle regulation; carcinogenesis, inhibited; cell growth, inhibited; cell motility, inhibited; signaling pathway regulation | note: IL24 maturation and secretion;  activates Caspase-9, PARP, and JNK;  inhibits the AKT signaling pathway | PMID 26009991
- T111 phosphorylation: ESCYLVHtLLEFYLK | function: activity, induced; intracellular localization | process: cell cycle regulation; carcinogenesis, inhibited; cell growth, inhibited; cell motility, inhibited; signaling pathway regulation | note: IL24 maturation and secretion;  activates Caspase-9, PARP, and JNK;  inhibits the AKT signaling pathway | PMID 26009991
- T133 phosphorylation: NRTVEVRtLKSFSTL | function: activity, induced; intracellular localization | process: cell cycle regulation; carcinogenesis, inhibited; cell growth, inhibited; cell motility, inhibited; signaling pathway regulation | note: IL24 maturation and secretion;  activates Caspase-9, PARP, and JNK;  inhibits the AKT signaling pathway | PMID 26009991
- S161 phosphorylation: SQENEMFsIRDSAHR | function: activity, induced; intracellular localization | process: cell cycle regulation; carcinogenesis, inhibited; cell growth, inhibited; cell motility, inhibited; signaling pathway regulation | note: IL24 maturation and secretion;  activates Caspase-9, PARP, and JNK;  inhibits the AKT signaling pathway | PMID 26009991
